# References for The Mitochondrial Inner Membrane K+/H+ and Ca2+/H+ Exchanger (LetM1) Family (TC 2.A.97)

Alam, M.R., L.N. Groschner, W. Parichatikanond, L. Kuo, A.I. Bondarenko, R. Rost, M. Waldeck-Weiermair, R. Malli, and W.F. Graier. (2012). Mitochondrial Ca2+ uptake 1 (MICU1) and mitochondrial ca2+ uniporter (MCU) contribute to metabolism-secretion coupling in clonal pancreatic β-cells. J. Biol. Chem. 287: 34445-34454.
Cho, S.Y., H.S. Eun, J. Kim, Y.D. Ko, W.S. Rou, and J.S. Joo. (2025). The Solute Carrier Superfamily as Therapeutic Targets in Pancreatic Ductal Adenocarcinoma. Genes (Basel) 16:.
De Marchi, U., J. Santo-Domingo, C. Castelbou, I. Sekler, A. Wiederkehr, and N. Demaurex. (2014). NCLX protein, but not LETM1, mediates mitochondrial Ca2+ extrusion, thereby limiting Ca2+-induced NAD(P)H production and modulating matrix redox state. J. Biol. Chem. 289: 20377-20385.
Deshpande, A., L. Weirauch, T.K. Baral, M. Steier, A. Borlepawar, M. Kumari, L.S. Kilian, K. Richter, E. Hammer, D. Frank, C. Schmidt, N. Frey, and A.Y. Rangrez. (2025). Elevated levels of Letm1 drives mitochondrial dysfunction and cardiomyocyte stress-mediated apoptosis in cultured cardiomyocytes. Cell Commun Signal 23: 378.
Dos Santos, G.R.R., A.C. Rezende Leite, N. Lander, M.A. Chiurillo, A.E. Vercesi, and R. Docampo. (2021). Trypanosoma cruzi Letm1 is involved in mitochondrial Ca transport, and is essential for replication, differentiation, and host cell invasion. FASEB J. 35: e21685.
Goetzl, E.J., V.H. Srihari, M. Mustapic, D. Kapogiannis, and G.R. Heninger. (2022). Abnormal levels of mitochondrial Ca channel proteins in plasma neuron-derived extracellular vesicles of early schizophrenia. FASEB J. 36: e22466.
Gyimesi, G. and M.A. Hediger. (2020). Sequence Features of Mitochondrial Transporter Protein Families. Biomolecules 10:.
Gyimesi, G. and M.A. Hediger. (2022). Systematic in silico discovery of novel solute carrier-like proteins from proteomes. PLoS One 17: e0271062.
Jiang, D., L. Zhao, and D.E. Clapham. (2009). Genome-wide RNAi screen identifies Letm1 as a mitochondrial Ca2+/H+ antiporter. Science 326: 144-147.
Jiang, D., L. Zhao, C.B. Clish, and D.E. Clapham. (2013). Letm1, the mitochondrial Ca2+/H+ antiporter, is essential for normal glucose metabolism and alters brain function in Wolf-Hirschhorn syndrome. Proc. Natl. Acad. Sci. USA 110: E2249-2254.
Kaiyrzhanov, R., S.E.M. Mohammed, R. Maroofian, R.A. Husain, A. Catania, A. Torraco, A. Alahmad, M. Dutra-Clarke, S. Grønborg, A. Sudarsanam, J. Vogt, F. Arrigoni, J. Baptista, S. Haider, R.G. Feichtinger, P. Bernardi, A. Zulian, M. Gusic, S. Efthymiou, R. Bai, F. Bibi, A. Horga, J.A. Martinez-Agosto, A. Lam, A. Manole, D.P. Rodriguez, R. Durigon, A. Pyle, B. Albash, C. Dionisi-Vici, D. Murphy, D. Martinelli, E. Bugiardini, K. Allis, C. Lamperti, S. Reipert, L. Risom, L. Laugwitz, M. Di Nottia, R. McFarland, L. Vilarinho, M. Hanna, H. Prokisch, J.A. Mayr, E.S. Bertini, D. Ghezzi, E. Østergaard, S.B. Wortmann, R. Carrozzo, T.B. Haack, R.W. Taylor, A. Spinazzola, K. Nowikovsky, and H. Houlden. (2022). Bi-allelic LETM1 variants perturb mitochondrial ion homeostasis leading to a clinical spectrum with predominant nervous system involvement. Am J Hum Genet 109: 1692-1712.
Ko, J., Y.H. Lee, S.Y. Hwang, Y.S. Lee, S.M. Shin, J.H. Hwang, J. Kim, Y.W. Kim, S.W. Jang, Z.Y. Ryoo, I.K. Kim, S.E. Namkoong, and J.W. Kim. (2003). Identification and differential expression of novel human cervical cancer oncogene HCCR-2 in human cancers and its involvement in p53 stabilization. Oncogene 22: 4679-4689.
Li, Y., Q. Tran, R. Shrestha, L. Piao, S. Park, J. Park, and J. Park. (2019). LETM1 is required for mitochondrial homeostasis and cellular viability (Review). Mol Med Rep 19: 3367-3375.
Lim, S.G., K. Suk, and W.H. Lee. (2020). LETMD1 Regulates Phagocytosis and Inflammatory Responses to Lipopolysaccharide via Reactive Oxygen Species Generation and NF-κB Activation in Macrophages. J Immunol 204: 1299-1309.
Lin, Q.T. and P.B. Stathopulos. (2019). Molecular Mechanisms of Leucine Zipper EF-Hand Containing Transmembrane Protein-1 Function in Health and Disease. Int J Mol Sci 20:.
Nowikovsky, K., E.M. Froschauer, G. Zsurka, J. Samaj, S. Reipert, M. Kolisek, G. Wiesenberger, and R.J. Schweyen. (2004). The LETM1/YOL027 gene family encodes a factor of the mitochondrial K+ homeostasis with a potential role in the Wolf-Hirschhorn syndrome. J. Biol. Chem. 279: 30307-30315.
Santo-Domingo J. and Demaurex N. (2010). Calcium uptake mechanisms of mitochondria. Biochim Biophys Acta. 1797(6-7):907-12.
Shao, J., Z. Fu, Y. Ji, X. Guan, S. Guo, Z. Ding, X. Yang, Y. Cong, and Y. Shen. (2016). Leucine zipper-EF-hand containing transmembrane protein 1 (LETM1) forms a Ca2+/H+ antiporter. Sci Rep 6: 34174.
Tsai MF., Jiang D., Zhao L., Clapham D. and Miller C. (2014). Functional reconstitution of the mitochondrial Ca2+/H+ antiporter Letm1. J Gen Physiol. 143(1):67-73.
Waldeck-Weiermair, M., C. Jean-Quartier, R. Rost, M.J. Khan, N. Vishnu, A.I. Bondarenko, H. Imamura, R. Malli, and W.F. Graier. (2011). Leucine zipper EF hand-containing transmembrane protein 1 (Letm1) and uncoupling proteins 2 and 3 (UCP2/3) contribute to two distinct mitochondrial Ca2+ uptake pathways. J. Biol. Chem. 286: 28444-28455.
Wunderlich, J. (2022). Updated List of Transport Proteins in. Front Cell Infect Microbiol 12: 926541.
Zhang, X., G. Chen, Y. Lu, J. Liu, M. Fang, J. Luo, Q. Cao, and X. Wang. (2014). Association of mitochondrial letm1 with epileptic seizures. Cereb Cortex 24: 2533-2540.